Organism: Homo sapiens
General function: Involved in G-protein coupled receptor protein signaling pathway
Domains: 7tm_1 (PF00001), DUF1856 (PF08983)

Associated metabolites
Vasopressin

Gene Ontology
Component: integral to membrane; intrinsic to membrane; cell part; membrane part
Function: receptor activity; peptide receptor activity; peptide receptor activity, g-protein coupled; signal transducer activity; molecular transducer activity; vasopressin receptor activity
Process: g-protein coupled receptor protein signaling pathway; cell surface receptor linked signaling pathway; signaling pathway; signaling

Protein: Arginine vasopressin receptor 1 (gene AVPR1, UniProt Q3S2J4, HMDBP10829)